EC 3.5.4.5: cytidine deaminase (BRENDA) (part 4 of 4)
Reaction: 2'-deoxycytidine + H2O = 2'-deoxyuridine + NH3

Li, X.; Ma, J.; Zhang, Q.; Zhou, J.; Yin, X.; Zhai, C.; You, X.; Yu, L.; Guo, F.; Zhao, L.; Li, Z.; Zeng, Y.; Cen, S. Functional analysis of the two cytidine deaminase domains in APOBEC3G (2011), Virology, 414, 130-136.
Organisms: Homo sapiens
Function: evolution (APOBEC3G belongs to an APOBEC superfamily containing at least 11 members); malfunction (CD domain switch or replacement greatly affect the sensitivity to Vif induced degradation, editing and antiviral activity of hA3G, but the replacement or switch of CDs has no effect on hA3G viral incorporation, overview. The mutants show a nucleotide sequence preference pattern); HIV-1 Vif protein interacts with hA3G as a part of a Vif-Cul5-SCF complex, resulting in polyubiquitination and proteosomal degradation of hA3G. The hA3G/Vif interaction is a prerequisite for the degradation of hA3G; physiological function (the two cytidine deaminase domains of the cytidine deaminase act as an anti-HIV-1 host factor. The two CD domains of A3G are functionally equivalent in virion encapsidation and the interaction with HIV-1 Vif off A3G, overview)

Shibu, M.A.; Yang, H.H.; Lo, C.T.; Lin, H.S.; Liu, S.Y.; Peng, K.C. Characterization of a novel resistance-related deoxycytidine deaminase from Brassica oleracea var. capitata (2014), J. Agric. Food Chem., 62, 1796-1801.
Organisms: Brassica oleracea
Protein: variant Brassica oleracea capitata
Natural substrates and products: 2'-deoxycytidine + H2O -> 2'-deoxyuridine + NH3; cytidine + H2O -> uridine + NH3; cytosine beta-D-arabinofuranoside + H2O -> ?
KM: 0.0913 mM for 2'-deoxycytidine (at pH 7.5 and 27°C); 1.475 mM for cytosine beta-D-arabinofuranoside (at pH 7.5 and 27°C)
Function: physiological function (the enzyme plays an important role in the Trichoderma harzianum ETS 323 mediated resistance mechanism in young leaves of Brassice oleracea variant capitata during Rhizoctonia solani infection. The enzyme potentially neutralizes cytotoxic products of host lipoxygenase activity, thereby restricting the hypersensitivity-related programmed cell death induced in plants during the initial stages of infection)
Subunits: x * 20800, SDS-PAGE
Molecular weight: 20800 Da (x * 20800, SDS-PAGE)
pH optimum: 7.5
Temperature optimum: 27 °C
Cloning: expressed in Escherichia coli
Purification: nickel chelating affinity column chromatography
Names used: DCD; deoxycytidine deaminase

Liu, W.; Shang, F.; Chen, Y.; Lan, J.; Wang, L.; Chen, J.; Gao, P.; Ha, N.C.; Quan, C.; Nam, K.H.; Xu, Y. Biochemical and structural analysis of the Klebsiella pneumoniae cytidine deaminase CDA (2019), Biochem. Biophys. Res. Commun., 519, 280-286 .
Organisms: Klebsiella pneumoniae subsp. pneumoniae, Klebsiella pneumoniae subsp. pneumoniae ATCC 700721
Protein: cdd (A6TBN1) [Klebsiella pneumoniae subsp. pneumoniae, Klebsiella pneumoniae subsp. pneumoniae ATCC 700721]
Substrates and products: cytarabine + H2O -> uridine + NH3 (180% of the activity with cytidine) [Klebsiella pneumoniae subsp. pneumoniae, Klebsiella pneumoniae subsp. pneumoniae ATCC 700721]; cytidine + H2O -> uridine + NH3 [Klebsiella pneumoniae subsp. pneumoniae, Klebsiella pneumoniae subsp. pneumoniae ATCC 700721]
Metals and ions: Zn2+ (involved in the activity of the catalytic domain, coordinated by residues His102, Cys129, and Cys132) [Klebsiella pneumoniae subsp. pneumoniae]
Subunits: dimer (crystallization data, in the dimeric interface, residues Gly94, Ala95, Gln98, Thr100, Gly130, His131, Arg133, Gln134, Pro162, Asp163, Ala200, Asn234, Thr263 and Ile271 participate in hydrogen bonding or salt bridges) [Klebsiella pneumoniae subsp. pneumoniae]
Molecular weight: 66000 Da (gel filtration) [Klebsiella pneumoniae subsp. pneumoniae]
Crystal structure: to 2.07 A resolution. Two 1,4-dioxane moleules are present at the active site [Klebsiella pneumoniae subsp. pneumoniae]

Tibaldi, C.; Camerini, A.; Tiseo, M.; Mazzoni, F.; Barbieri, F.; Vittimberga, I.; Brighenti, M.; Boni, L.; Baldini, E.; Gilli, A.; Honeywell, R.; Chartoire, M.; Peters, G.J.; Giovannetti, E.; Giovannetti, E. Cytidine deaminase enzymatic activity is a prognostic biomarker in gemcitabine/platinum-treated advanced non-small-cell lung cancer a prospective validation study (2018), Br. J. Cancer, 119, 1326-1331 .
Organisms: Homo sapiens
Protein: CDA (P32320)
Source tissue: lung; non-small cell lung cancer cell
Application: medicine (cytidine deaminase as prognostic marker in non-small-cell lung cancer. In the patients with high versus low CDA activity the response rate is 25.0% and 54.1%, the 6-month progression rate is 34.5% and 54.1%, the 1-year survival rate is 23.3% and 57.3%, respectively)
Names used: CDA

Furusho, K.; Shibata, T.; Sato, R.; Fukui, R.; Motoi, Y.; Zhang, Y.; Saitoh, S.I.; Ichinohe, T.; Moriyama, M.; Nakamura, S.; Miyake, K. Cytidine deaminase enables Toll-like receptor 8 activation by cytidine or its analogs (2019), Int. Immunol., 31, 167-173 .
Organisms: Homo sapiens
Protein: CDA (P32320)
Function: physiological function (CDA enables toll-like receptor TLR8 activation by cytidine or its analogues with ssRNA through deaminating activity. CDA expression enables TLR8 response to cytidine and ssRNA in 293T cells. CDA deficiency and a CDA inhibitor both reduces TLR8 responses to cytidine and ssRNA in U937. The CDA inhibitor also reduces peripheral blood leukocyte response to cytidine and ssRNA. Analogue azacytidine with ssRNA induces tumor necrosis factor-alpha expression in U937 and peripheral blood leukocytes in a manner dependent on CDA and TLR8)
Source tissue: HEK-293T cell; leukocyte (high expression level)
Names used: CDA

Sanchez-Quitian, Z.; Rodrigues-Junior, V.; Rehm, J.; Eichler, P.; Barbosa Trivella, D.; Bizarro, C.; Basso, L.; Santos, D. Functional and structural evidence for the catalytic role played by glutamate-47 residue in the mode of action of Mycobacterium tuberculosis cytidine deaminase (2015), RSC Adv., 5, 830-840 .
Organisms: Mycobacterium tuberculosis, Mycobacterium tuberculosis H37Rv
Protein: cdd (P9WPH3) [Mycobacterium tuberculosis, Mycobacterium tuberculosis H37Rv]
Substrates and products: 2'-deoxycytidine + H2O -> 2'-deoxyuridne + NH3 [Mycobacterium tuberculosis, Mycobacterium tuberculosis H37Rv]; cytidine + H2O -> uridine + NH3 [Mycobacterium tuberculosis, Mycobacterium tuberculosis H37Rv]
Metals and ions: Zn2+ (presence of 1 mol Zn2+ per mol of subunit) [Mycobacterium tuberculosis]
KM: 1.004 mM for cytidine (wild-type, pH 7.5, 25°C) [Mycobacterium tuberculosis]; 1.461 mM for cytidine (mutant E47Q, pH 7.5, 25°C) [Mycobacterium tuberculosis]; 1.612 mM for cytidine (mutant E47D, pH 7.5, 25°C) [Mycobacterium tuberculosis]
kcat: 0.13 s-1 for cytidine (mutant E47D, pH 7.5, 25°C) [Mycobacterium tuberculosis]; 0.26 s-1 for cytidine (mutant E47Q, pH 7.5, 25°C) [Mycobacterium tuberculosis]; 4.85 s-1 for cytidine (wild-type, pH 7.5, 25°C) [Mycobacterium tuberculosis]
kcat/KM: 0.08 mM-1 s-1 for cytidine (mutant E47D, pH 7.5, 25°C) [Mycobacterium tuberculosis]; 0.178 mM-1 s-1 for cytidine (mutant E47Q, pH 7.5, 25°C) [Mycobacterium tuberculosis]; 4.83 mM-1 s-1 for cytidine (wild-type, pH 7.5, 25°C) [Mycobacterium tuberculosis]
Specific activity: 3.46 µmol/min/mg (wild-type, substrate 2'-deoxycytidine, pH 7.5, 25°C) [Mycobacterium tuberculosis]; 4.75 µmol/min/mg (wild-type, substrate cytidine, pH 7.5, 25°C) [Mycobacterium tuberculosis]
Variants: E47A (mutant protein is insoluble) [Mycobacterium tuberculosis]; E47D (37fold decrease in kcat value. No kcat and kcat/KM dependence on pH values ranging from 4.0 to 11 is observed) [Mycobacterium tuberculosis]; E47H (mutant protein is insoluble) [Mycobacterium tuberculosis]; E47L (complete loss of activity) [Mycobacterium tuberculosis]; E47Q (19fold decrease in kcat value) [Mycobacterium tuberculosis]
Subunits: tetramer (4 * 13900, SDS-PAGE) [Mycobacterium tuberculosis]
Molecular weight: 55000 Da (PAGE) [Mycobacterium tuberculosis]
Crystal structure: structures of apomutants E47D and E47Q [Mycobacterium tuberculosis]
Purification: recombinant protein [Mycobacterium tuberculosis]